Ncr1
Organism: Mus musculus
Protein name: Natural cytotoxicity triggering receptor 1

Ligands in cell-cell communication lists:
- Cfp (Properdin): listed by ConnectomeDB2025, LIANA mouse consensus; PMID 28480349